A biochemical reaction

[Equation]
Dimethylallyl diphosphate + 2 Oxidized ferredoxin + H2O <=> 1-Hydroxy-2-methyl-2-butenyl 4-diphosphate + 2 Reduced ferredoxin + 2 H+

[Compounds]
H2O (C00001, H2O)
H+ (C00080, H)
Reduced ferredoxin (C00138)
Oxidized ferredoxin (C00139)
Dimethylallyl diphosphate (C00235, C5H12O7P2)
1-Hydroxy-2-methyl-2-butenyl 4-diphosphate (C11811, C5H12O8P2)

[Substrate-product pairs]
Dimethylallyl diphosphate / 1-Hydroxy-2-methyl-2-butenyl 4-diphosphate (RC01137)

[Pathways]
Terpenoid backbone biosynthesis (map00900)
Biosynthesis of secondary metabolites (map01110)

The reaction described above: dimethylallyl diphosphate:ferredoxin oxidoreductase
KEGG reaction R08210

[Enzymes]
4-hydroxy-3-methylbut-2-en-1-yl diphosphate reductase (EC 1.17.7.4)

[Orthologs]
4-hydroxy-3-methylbut-2-en-1-yl diphosphate reductase (ispH, lytB, K03527): Arabidopsis HDR; E. coli ispH

[Cross-references]
RHEA: 24828
